Dokkatsukakkonto
KEGG drug D09079

Properties:
Component: Pueraria root, Ephedra herb, Cinnamon bark, Peony root, Ginger, Jujube, Glycyrrhiza, Araliae cardatae rhizoma, Rehmannia root

Efficacy:
Analgesic, Anti-inflammatory

Classification:
Classification of Japanese OTC drugs > Kampo preparations > 78 Kampo formulas (210 formulas)
Risk category of Japanese OTC drugs > Second-class OTC drugs > TCM formulas > Dokkatsukakkonto
Traditional Chinese Medicine in Japan > Formulas > Formulas for dampness > Antirheumatic formulas

Cross-references:
PubChem: 96025760
